Reaction: GDP (MNXM1103285) + (Gal)4 (Glc)1 (GlcNAc)3 (LFuc)2 (Cer)1 (MNXM9480) = (Gal)4 (Glc)1 (GlcNAc)3 (LFuc)1 (Cer)1 (MNXM1104501) + GDP-L-fucose (MNXM1364175)
Not balanced or not checked.
Compounds:
- GDP (MNXM1103285; chebi:58189), C10H12N5O11P2, charge -3, SMILES NC1=NC2=C(N=CN2[C@@H]2O[C@H](COP(=O)([O-])OP(=O)([O-])[O-])[C@@H](O)[C@H]2O)C(=O)N1
- (Gal)4 (Glc)1 (GlcNAc)3 (LFuc)2 (Cer)1 (MNXM9480; biggM:fucfucgalacglc13galacglcgal14acglcgalgluside_hs), C85H145N4O51*, charge 0, SMILES [*]C(=O)N[C@@H](CO[C@@H]1O[C@H](CO)[C@@H](O[C@@H]2O[C@H](CO)[C@H](O)[C@H](O[C@@H]3O[C@H](CO)[C@@H](O[C@@H]4O[C@H](CO[C@@H]5O[C@H](CO)[C@@H](O[C@@H]6O[C@H](CO)[C@H](O)[C@H](O)[C@H]6O[C@@H]6O[C@@H](C)[C@@H](O)[C@@H](O)[C@@H]6O)[C@H](O)[C@H]5NC(C)=O)[C@H](O)[C@H](O[C@@H]5O[C@H](CO)[C@@H](O[C@@H]6O[C@H](CO)[C@H](O)[C@H](O)[C@H]6O[C@@H]6O[C@@H](C)[C@@H](O)[C@@H](O)[C@@H]6O)[C@H](O)[C@H]5NC(C)=O)[C@H]4O)[C@H](O)[C@H]3NC(C)=O)[C@H]2O)[C@H](O)[C@H]1O)[C@H](O)/C=C/CCCCCCCCCCCCC
- (Gal)4 (Glc)1 (GlcNAc)3 (LFuc)1 (Cer)1 (MNXM1104501; biggM:fucgalacglc13galacglcgal14acglcgalgluside_hs), C79H135N4O47*, charge 0, SMILES [*]C(=O)N[C@@H](CO[C@@H]1O[C@H](CO)[C@@H](O[C@@H]2O[C@H](CO)[C@H](O)[C@H](O[C@@H]3O[C@H](CO)[C@@H](O[C@@H]4O[C@H](CO[C@@H]5O[C@H](CO)[C@@H](O[C@@H]6O[C@H](CO)[C@H](O)[C@H](O)[C@H]6O[C@@H]6O[C@@H](C)[C@@H](O)[C@@H](O)[C@@H]6O)[C@H](O)[C@H]5NC(C)=O)[C@H](O)[C@H](O[C@@H]5O[C@H](CO)[C@@H](O[C@@H]6O[C@H](CO)[C@H](O)[C@H](O)[C@H]6O)[C@H](O)[C@H]5NC(C)=O)[C@H]4O)[C@H](O)[C@H]3NC(C)=O)[C@H]2O)[C@H](O)[C@H]1O)[C@H](O)/C=C/CCCCCCCCCCCCC
- GDP-L-fucose (MNXM1364175; chebi:17009), C16H25N5O15P2, charge 0, SMILES C[C@@H]1OC(OP(=O)(O)OP(=O)(O)OC[C@H]2O[C@@H](N3C=NC4=C3N=C(N)NC4=O)[C@H](O)[C@@H]2O)[C@@H](O)[C@H](O)[C@@H]1O

The same reaction in each source database:
- BiGG: GDP C10H12N5O11P2 + H+ + (Gal)4 (Glc)1 (GlcNAc)3 (LFuc)2 (Cer)1 = (Gal)4 (Glc)1 (GlcNAc)3 (LFuc)1 (Cer)1 + GDP-L-fucose

Names: Alpha-(1,3)-fucosyltransferase

Source identifiers: BiGG FUT910g
MetaNetX MNXR99743
